RHEA:84295: (2E)-geranyl diphosphate + ATP = (2E)-geranyl triphosphate + ADP

Participants:
- (2E)-geranyl diphosphate [geranyl diphosphate(3−)]: CHEBI:58057; formula C10H17O7P2, charge -3; SMILES CC(C)=CCC/C(C)=C/COP(=O)([O-])OP(=O)([O-])[O-]
- ATP [ATP(4−)]: CHEBI:30616; formula C10H12N5O13P3, charge -4; SMILES Nc1ncnc2c1ncn2[C@@H]1O[C@H](COP(=O)([O-])OP(=O)([O-])OP(=O)([O-])[O-])[C@@H](O)[C@H]1O
- (2E)-geranyl triphosphate [geranyl triphosphate(4−)]: CHEBI:233664; formula C10H17O10P3, charge -4; SMILES CC(C)=CCC/C(C)=C/COP(=O)([O-])OP(=O)([O-])OP(=O)([O-])[O-]
- ADP [ADP(3−)]: CHEBI:456216; formula C10H12N5O10P2, charge -3; SMILES Nc1ncnc2c1ncn2[C@@H]1O[C@H](COP(=O)([O-])OP(=O)([O-])[O-])[C@@H](O)[C@H]1O
Reaction SMILES (left to right): CC(C)=CCC/C(C)=C/COP(=O)([O-])OP(=O)([O-])[O-].NC1=NC=NC2=C1N=CN2[C@@H]1O[C@H](COP(=O)([O-])OP(=O)([O-])OP(=O)([O-])[O-])[C@@H](O)[C@H]1O>>CC(C)=CCC/C(C)=C/COP(=O)([O-])OP(=O)([O-])OP(=O)([O-])[O-].NC1=NC=NC2=C1N=CN2[C@@H]1O[C@H](COP(=O)([O-])OP(=O)([O-])[O-])[C@@H](O)[C@H]1O
Status: approved, chemically balanced.

Enzymes curated in Swiss-Prot (6 proteins, 6 organisms):
- Homo sapiens (Human): NME1, Nucleoside diphosphate kinase A (P15531; physiological direction left-to-right; experimental; PMID:10952986)
- Rattus norvegicus (Rat): Nme1, Nucleoside diphosphate kinase A (Q05982; physiological direction left-to-right; experimental; PMID:10952986)
- Bos taurus (Bovine): NME1, Nucleoside diphosphate kinase A (P52175; physiological direction left-to-right; by similarity)
- Canis lupus familiaris (Dog) (Canis familiaris): NME1, Nucleoside diphosphate kinase A (Q50KA9; physiological direction left-to-right; by similarity)
- Mus musculus (Mouse): Nme1, Nucleoside diphosphate kinase A (P15532; physiological direction left-to-right; by similarity)
- Pongo abelii (Sumatran orangutan) (Pongo pygmaeus abelii): NME1, Nucleoside diphosphate kinase A (Q5RC56; physiological direction left-to-right; by similarity)

Literature: PMID:10952986
